A mathematical model

61. ATP_MAINTENANCE: ATP [cell_cytoplasm] <=> ADP [cell_cytoplasm] + P [cell_cytoplasm]
   rate = cell * Function_for_ATP_MAINTENANCE(Vmax, ADP, P, ATP, Keq)
   with Vmax = 1.30166, Keq = 3.63369
62. XCH_GLC: GLCx [extracellular] <=> GLCp [cell_periplasm]
   rate = Function_for_XCH_RMM(Vmax, GLCx, GLCp, Km)
   with Vmax = 100, Km = 10
63. PIT: Pp [cell_periplasm] + Hout [cell_periplasm] <=> P [cell_cytoplasm] + Hin [cell_cytoplasm]
   modifiers: Hout [cell_periplasm], Hin [cell_cytoplasm]
   rate = Function_for_PIT(Vmax, Hout, Hin, Pp, KmPp, Kr, P, KmP)
   with Vmax = 7.146, KmPp = 0.025, Kr = 0.1, KmP = 12.18
64. XCH_P: Px [extracellular] <=> Pp [cell_periplasm]
   rate = Function_for_XCH_RMM(Vmax, Px, Pp, Km)
   with Vmax = 100, Km = 10
65. XCH_ACE1: ACE [cell_cytoplasm] <=> ACEp [cell_periplasm]
   rate = Function_for_XCH_RMM(Vmax, ACEx, ACEp, Km)
   with Vmax = 100, Km = 10
66. _ACE_OUT: ACEx [extracellular] => (nothing)
   rate = extracellular * k1 * ACEx_0
   with k1 = 0
67. XCH_ACE2: ACEp [cell_periplasm] <=> ACEx [extracellular]
   rate = Function_for_XCH_RMM(Vmax, ACEp, ACEx_0, Km)
   with Vmax = 100, Km = 10
68. GL6P_HYDROLYSIS: GL6P [cell_cytoplasm] <=> PGN [cell_cytoplasm]
   rate = cell * Function_for_GL6P_HYDROLYSIS(KGl6Phydrol, GL6P, PGN, KeqGl6Phydrol)
   with KGl6Phydrol = 0.000167, KeqGl6Phydrol = 42.8
69. _1_1_G3pD: DAP [cell_cytoplasm] + NADPH [cell_cytoplasm] <=> G3P [cell_cytoplasm] + NADP [cell_cytoplasm]
   rate = cell * Function_for__1_1_G3pD(Vmax, DAP, NADPH, G3P, NADP, Keq, Kma, Kmb, Kmp, Kmq)
   with Vmax = 0.03095, Keq = 900, Kma = 0.18, Kmb = 0.0034, Kmp = 0.03, Kmq = 0.165
70. _1_2_G3pP: G3P [cell_cytoplasm] => GLY [cell_cytoplasm] + P [cell_cytoplasm]
   rate = cell * Henri_Michaelis_Menten__irreversible(G3P, Km, V)
   with Km = 2.9, V = 0.7741
71. _1_3_GlyK: ATP [cell_cytoplasm] + GLY [cell_cytoplasm] => ADP [cell_cytoplasm] + G3P [cell_cytoplasm]
   rate = cell * Function_for__1_3_GlyK(Vmax, ATP, GLY, Kia, Kmb, Km)
   with Vmax = 0.2052, Kia = 0.086, Kmb = 0.0054, Km = 0.0081
72. _2_1_SynthDAP: DAP [cell_cytoplasm] => (nothing)
   rate = cell * k1 * DAP
   with k1 = 0.0200643
73. _1_4_AccC: ACCOA [cell_cytoplasm] + ATP [cell_cytoplasm] => MCOA [cell_cytoplasm] + ADP [cell_cytoplasm]
   rate = cell * Function_for__1_4_AccC(Vmax, ACCOA, Kma, MCOA, Kip, ATP, Kmb)
   with Vmax = 0.2914, Kma = 0.016, Kip = 0.07, Kmb = 0.06
74. _2_3_SynthACCOA: ACCOA [cell_cytoplasm] => (nothing)
   rate = cell * k1 * ACCOA
   with k1 = 0.697996
75. _2_4_SynthMCOA: MCOA [cell_cytoplasm] => (nothing)
   rate = cell * k1 * MCOA
   with k1 = 0.0925
76. _1_5_GluD: AKG [cell_cytoplasm] + NADPH [cell_cytoplasm] => LGLU [cell_cytoplasm] + NADP [cell_cytoplasm]
   rate = cell * Bi__irreversible(vmax, AKG, NADPH, Kma, Kmb)
   with vmax = 0.1716, Kma = 0.495, Kmb = 0.037
77. _1_6_AspAT: OAA [cell_cytoplasm] + LGLU [cell_cytoplasm] <=> ASP [cell_cytoplasm] + AKG [cell_cytoplasm]
   rate = cell * Function_for__1_6_AspAT(OAA, LGLU, ASP, AKG, Keq, Kma, Kmp, Kmb, Kmq, Vmax)
   with Keq = 3.2, Kma = 19.07, Kmp = 0.437, Kmb = 0.19, Kmq = 2.94, Vmax = 2.5548
78. _1_7_AspC: ASP [cell_cytoplasm] => BA [cell_cytoplasm]
   rate = cell * Henri_Michaelis_Menten__irreversible(ASP, Km, V)
   with Km = 0.155, V = 57
79. _2_5_SynthLGLU: LGLU [cell_cytoplasm] => (nothing)
   rate = cell * k1 * LGLU
   with k1 = 0.3826
80. _2_6_SynthASP: ASP [cell_cytoplasm] => (nothing)
   rate = cell * k1 * ASP
   with k1 = 0.0518
81. _2_7_SynthBA: BA [cell_cytoplasm] => (nothing)
   rate = cell * k1 * BA
   with k1 = 1e-05
82. _4_1_McoaR: MCOA [cell_cytoplasm] + NADPH [cell_cytoplasm] => MSA [cell_cytoplasm] + NADP [cell_cytoplasm]
   rate = cell * Bi__irreversible(vmax, MCOA, NADPH, Kma, Kmb)
   with vmax = 5000, Kma = 0.3, Kmb = 0.025
83. _4_2_MsaR: MSA [cell_cytoplasm] + NADPH [cell_cytoplasm] => 3HP [cell_cytoplasm] + NADP [cell_cytoplasm]
   rate = cell * Bi__irreversible(vmax, MSA, NADPH, Kma, Kmb)
   with vmax = 11500, Kma = 0.07, Kmb = 0.07
84. _7_1_XCH_AA1: 3HP [cell_cytoplasm] <=> 3HPp [cell_periplasm]
   rate = Function_for_XCH_RMM(Vmax, _3HP, _3HPp, Km)
   with Vmax = 100, Km = 10
85. _7_2_XCH_AA2: 3HPp [cell_periplasm] <=> 3HPx [extracellular]
   rate = Function_for_XCH_RMM(Vmax, _3HPp, _3HPx, Km)
   with Vmax = 100, Km = 10
86. _7_3_XCH_GLY1: GLY [cell_cytoplasm] <=> GLYp [cell_periplasm]
   rate = Function_for_XCH_RMM(Vmax, GLY, GLYp, Km)
   with Vmax = 100, Km = 10
87. _7_4_XCH_GLY2: GLYp [cell_periplasm] <=> GLYx [extracellular]
   rate = Function_for_XCH_RMM(Vmax, GLYp, GLYx, Km)
   with Vmax = 100, Km = 10
88. _7_5_XCH_BA1: BA [cell_cytoplasm] <=> BAp [cell_periplasm]
   rate = Function_for_XCH_RMM(Vmax, BA, BAp, Km)
   with Vmax = 100, Km = 10
89. _7_6_XCH_BA2: BAp [cell_periplasm] <=> BAx [extracellular]
   rate = Function_for_XCH_RMM(Vmax, BAp, BAx, Km)
   with Vmax = 100, Km = 10

Rules and equations
- MgFDP = MG * FDP / (KdFDPMg + MG)
- MgADP = MG * ADP / (KdADPMg + MG)
- MgATP = MG * ATP / (KdATPMg + MG)

Functions
- Henri_Michaelis_Menten__irreversible(substrate, Km, V) = V * substrate / (Km + substrate)
- Bi__irreversible(vmax, A, B, Kma, Kmb) = vmax * A * B / (Kma * Kmb + A * Kmb + B * Kma + A * B)
- Function_for_FBA(DAP, FDP, GAP, Keq, KmDAP, KmFDP, KmGAP, KmPEP, PEP, Vmax) = Vmax * (FDP - DAP * GAP / Keq) / KmFDP / (1 + FDP / KmFDP + DAP / KmDAP + DAP / KmDAP * GAP / KmGAP + PEP / KmPEP)
- Function_for_GND(ATP, FDP, HCO3, KdHCO3, KdHCO3NADPH, KdNADP, KdNADPH, KdRu5P, KefATP, KefFbP, KefNADPATP, KefNADPFbP, Keq, KmHCO3, KmNADP, KmNADPH, KmPGN, KmRU5P, NADP, NADPH, PGN, RU5P, Vmax) = Vmax * (NADP * PGN - NADPH * RU5P * HCO3 / Keq) / (KdNADP * KmPGN) / (1 + NADP / KdNADP + FDP / KefFbP + NADP / KdNADP * FDP / KefNADPFbP + KmNADP / KdNADP * PGN / KmPGN + NADP / KdNADP * PGN / KmPGN + ATP / KefATP + ATP / KefNADPATP * KmNADP / KdNADP * PGN / KmPGN + HCO3 / KdHCO3 + NADPH / KdNADPH + RU5P / KdRu5P + HCO3 / KdHCO3 * NADPH / KdHCO3NADPH + HCO3 / KdHCO3 * KmNADPH / KdHCO3NADPH * RU5P / KmRU5P + HCO3 / KdHCO3 * NADPH / KdHCO3NADPH * RU5P / KmRU5P + KmHCO3 / KdHCO3 * NADPH / KdHCO3NADPH * RU5P / KmRU5P)
- Function_for_GPM(Keq, KmPGA2, KmPGA3, PGA2, PGA3, Vmax) = Vmax * (PGA3 - PGA2 / Keq) / KmPGA3 / (1 + PGA3 / KmPGA3 + PGA2 / KmPGA2)
- Function_for_TPI(DAP, GAP, Keq, KmDAP, KmGAP, Vmax) = Vmax * (DAP - GAP / Keq) / KmDAP / (1 + DAP / KmDAP + GAP / KmGAP)
- Function_for_PFK(ATP, F6P, FDP, KefrADP, KefrPEP, KeftADP, KeftPEP, Keq, KirADP, KirATP, KirF6P, KirFDP, KitADP, KitATP, KitF6P, KitFDP, KmrADP, KmrATPMg, KmrF6P, KmrFDP, KmtADP, KmtATPMg, KmtF6P, KmtFDP, L0, MgADP, MgATP, PEP, Vmax, Wr, Wt, n) = Vmax * n * (MgATP * F6P - MgADP * FDP / Keq) / (KirF6P * KmrATPMg) / (1 + KmrFDP / KirFDP * MgADP / KmrADP + KmrF6P / KirF6P * MgATP / KmrATPMg + KmrFDP / KirFDP * MgADP / KmrADP * F6P / KirF6P + MgATP / KmrATPMg * F6P / KirF6P + MgADP / KirADP * MgATP / KmrATPMg * F6P / KirF6P + (1 + (ATP - MgATP) / KirATP) * F6P / KirF6P + FDP / KirFDP + MgADP / KmrADP * FDP / KirFDP + KmrF6P / KirF6P * MgATP / KmrATPMg * FDP / KirFDP + Wr * KmrF6P / KirF6P * MgADP / KirADP * MgATP / KmrATPMg * FDP / KmrFDP) / (1 + L0 * ((1 + KmtFDP / KitFDP * MgADP / KmtADP + KmtF6P / KitF6P * MgATP / KmtATPMg + KmtFDP / KitFDP * MgADP / KmtADP * F6P / KitF6P + MgATP / KmtATPMg * F6P / KitF6P + MgADP / KitADP * MgATP / KmtATPMg * F6P / KitF6P + (1 + (ATP - MgATP) / KitATP) * F6P / KitF6P + FDP / KitFDP + MgADP / KmtADP * FDP / KitFDP + KmtF6P / KitF6P * MgATP / KmtATPMg * FDP / KitFDP + Wt * KmtF6P / KitF6P * MgADP / KitADP * MgATP / KmtATPMg * FDP / KmtFDP) * (1 + MgADP / KeftADP + PEP / KeftPEP + MgADP / KeftADP * PEP / KeftPEP) / ((1 + KmrFDP / KirFDP * MgADP / KmrADP + KmrF6P * MgATP / (KirF6P * KmrATPMg) + KmrFDP / KirFDP * MgADP / KmrADP * F6P / KirF6P + MgATP / KmrATPMg * F6P / KirF6P + MgADP / KirADP * MgATP / KmrATPMg * F6P / KirF6P + (1 + (ATP - MgATP) / KirATP) * F6P / KirF6P + FDP / KirFDP + MgADP / KmrADP * FDP / KirFDP + KmrF6P / KirF6P * MgATP / KmrATPMg * FDP / KirFDP + Wr * KmrF6P / KirF6P * MgADP / KirADP * MgATP / KmrATPMg * FDP / KmrFDP) * (1 + MgADP / KefrADP + PEP / KefrPEP + MgADP / KefrADP * PEP / KefrPEP)))^n)
- Function_for_GDH(BPG, GAP, Keq, KmBPG, KmGAP, KmNAD, KmNADH, KmP, NAD, NADH, P, Vmax) = Vmax * (P * GAP * NAD - BPG * NADH / Keq) / (KmP * KmGAP * KmNAD) / ((1 + P / KmP) * (1 + GAP / KmGAP) * (1 + NAD / KmNAD) + (1 + BPG / KmBPG) * (1 + NADH / KmNADH) - 1)
- Function_for_PGI(F6P, G6P, Keq, KmF6P, KmG6P, KmPEP, PEP, Vmax, PGN, KmPGN) = Vmax * (G6P - F6P / Keq) / KmG6P / (1 + F6P / KmF6P + G6P / KmG6P + PEP / KmPEP + PGN / KmPGN)
- Function_for_PGK(BPG, Keq, KmADPMg, KmATPMg, KmBPG, KmPGA3, MgADP, MgATP, PGA3, Vmax) = Vmax * (MgADP * BPG - MgATP * PGA3 / Keq) / (KmADPMg * KmBPG) / (1 + MgADP / KmADPMg + BPG / KmBPG + MgADP / KmADPMg * BPG / KmBPG + MgATP / KmATPMg + PGA3 / KmPGA3 + MgATP / KmATPMg * PGA3 / KmPGA3)
- Function_for_ENO(Keq, KmPEP, KmPGA2, PEP, PGA2, Vmax) = Vmax * (PGA2 - PEP / Keq) / KmPGA2 / (1 + PGA2 / KmPGA2 + PEP / KmPEP)
- Function_for_PYK(ADP, FDP, G6P, GL6P, KefrFDP, KefrG6P, KefrGL6P, KefrR5P, KefrRU5P, KefrS7P, KefrX5P, KeftATP, KeftSUCCOA, KirADP, KirATP, KirPEP, KirPYR, KirPyrATP, KitADP, KitATP, KitPEP, KitPYR, KitPyrATP, KmrADPMg, KmrPEP, KmtADPMg, KmtPEP, L0, MgADP, MgATP, PEP, PYR, R5P, RU5P, S7P, SUCCOA, Vmax, X5P, n) = Vmax * n * PEP * MgADP / (KirPEP * KmrADPMg) / (1 + KmrPEP / KirPEP * MgADP / KmrADPMg + MgATP / KirATP + MgADP / KmrADPMg * PEP / KirPEP + KmrADPMg / KmrADPMg * (1 + (ADP - MgADP) / KirADP) * PEP / KirPEP + PYR / KirPYR + MgATP / KirPyrATP * PYR / KirPYR) / (1 + L0 * ((1 + KmtPEP / KitPEP * MgADP / KmtADPMg + MgATP / KitATP + MgADP * PEP / (KitPEP * KmtADPMg) + (1 + (ADP - MgADP) / KitADP) * PEP / KitPEP + PYR / KitPYR + MgATP / KitPyrATP * PYR / KitPYR) * (1 + SUCCOA / KeftSUCCOA + MgATP * SUCCOA / (KeftATP * KeftSUCCOA)) / ((1 + KmrPEP / KirPEP * MgADP / KmrADPMg + MgATP / KirATP + MgADP / KmrADPMg * PEP / KirPEP + (1 + (ADP - MgADP) / KirADP) * PEP / KirPEP + PYR / KirPYR + MgATP / KirPyrATP * PYR / KirPYR) * (1 + FDP / KefrFDP + G6P / KefrG6P + GL6P / KefrGL6P + R5P / KefrR5P + RU5P / KefrRU5P + S7P / KefrS7P + X5P / KefrX5P)))^n)
- Function_for_ZWF(G6P, GL6P, KdG6P, KdGL6P, Keq, KmG6P, KmGL6P, KmNADP, KmNADPH, NADP, NADPH, Vmax) = Vmax * (G6P * NADP - GL6P * NADPH / Keq) / (KdG6P * KmNADP) / (1 + G6P / KdG6P + KmG6P / KdG6P * NADP / KmNADP + G6P / KdG6P * NADP / KmNADP + KmGL6P / KdGL6P * NADPH / KmNADPH + GL6P / KdGL6P * NADPH / KmNADPH)
- Function_for_PGL(G6P, GL6P, Keq, KiG6P, KmGL6P, KmPGN, PGN, Vmax) = Vmax * (GL6P - PGN / Keq) / KmGL6P / (1 + GL6P / KmGL6P + PGN / KmPGN + G6P / KiG6P)
- Function_for_RPI(E4P, Keq, KmE4P, KmR5P, KmRU5P, R5P, RU5P, Vmax) = Vmax * (RU5P - R5P / Keq) / KmRU5P / (1 + RU5P / KmRU5P + R5P / KmR5P + E4P / KmE4P)
- Function_for_X5P_GAP_TKT(GAP, Keq, X5P, kcat, tkt, tktC2) = kcat * (tkt * X5P - GAP * tktC2 / Keq)
- Function_for_F6P_E4P_TKT(E4P, F6P, Keq, kcat, tkt, tktC2) = kcat * (E4P * tktC2 - F6P * tkt / Keq)
- Function_for_S7P_R5P_TKT(Keq, R5P, S7P, kcat, tkt, tktC2) = kcat * (R5P * tktC2 - S7P * tkt / Keq)
- Function_for_F6P_GAP_TAL(F6P, GAP, Keq, kcat, tal, talC3) = kcat * (GAP * talC3 - F6P * tal / Keq)
- Function_for_S7P_E4P_TAL(E4P, Keq, S7P, kcat, tal, talC3) = kcat * (S7P * tal - E4P * talC3 / Keq)
- Function_for_FBP(AMP, F6P, FDP, KdFDPMg, KirAMP, KirAMPFDP, KirF6P, KirF6PMg, KirFDP, KirFDPMg, KirFDPMgMg, KirP, KirPF6P, KirPF6PMg, KirPMg, KitAMP, KitAMPFDP, KitF6P, KitF6PMg, KitFDP, KitFDPMg, KitFDPMgMg, KitP, KitPF6P, KitPF6PMg, KitPMg, KmrFDP, KmrMg, KmtFDP, KmtMg, L0, MG, MgFDP, P, Vmax, n) = Vmax * n * MgFDP / KirFDPMg / (1 + KmrFDP / KirFDP * MG / KmrMg + P / KirP + P / KirP * MG / KirPMg + F6P / KirF6P + F6P / KirF6P * MG / KirF6PMg + P / KirP * F6P / KirPF6P + P / KirP * F6P / KirPF6P * MG / KirPF6PMg + (FDP - MgFDP) / KirFDP + KdFDPMg / KmrMg * MgFDP / KirFDP + AMP / KirAMP + MgFDP / KirFDPMg + MgFDP / KirFDPMg * MG / KirFDPMgMg + AMP / KirAMP * (FDP - MgFDP) / KirAMPFDP) / (1 + L0 * ((1 + KmtFDP / KitFDP * MG / KmtMg + P / KitP + P / KitP * MG / KitPMg + F6P / KitF6P + F6P / KitF6P * MG / KitF6PMg + P / KitP * F6P / KitPF6P + P / KitP * F6P / KitPF6P * MG / KitPF6PMg + (FDP - MgFDP) / KitFDP + KdFDPMg / KmtMg * MgFDP / KitFDP + AMP / KitAMP + MgFDP / KitFDPMg + MgFDP / KitFDPMg * MG / KitFDPMgMg + AMP / KitAMP * (FDP - MgFDP) / KitAMPFDP) / (1 + KmrFDP / KirFDP * MG / KmrMg + P / KirP + P / KirP * MG / KirPMg + F6P / KirF6P + F6P / KirF6P * MG / KirF6PMg + P / KirP * F6P / KirPF6P + P / KirP * F6P / KirPF6P * MG / KirPF6PMg + (FDP - MgFDP) / KirFDP + KdFDPMg / KmrMg * MgFDP / KirFDP + AMP / KirAMP + MgFDP / KirFDPMg + MgFDP / KirFDPMg * MG / KirFDPMgMg + AMP / KirAMP * (FDP - MgFDP) / KirAMPFDP))^n)
- Function_for_PPC(ACCOA, ASP, CIT, CYS, FDP, FUM, HCO3, KdrOAA, KdrPEP, KdtOAA, KdtPEP, KefrACCOA, KefrASP, KefrCIT, KefrCYS, KefrFDP, KefrFDPACCOA, KefrFUM, KefrMAL, KefrSUC, KeftACCOA, KeftASP, KeftCIT, KeftCYS, KeftFDP, KeftFDPACCOA, KeftFUM, KeftMAL, KeftSUC, Keq, KmrHCO3, KmrOAA, KmrP, KmrPEP, KmtHCO3, KmtOAA, KmtP, KmtPEP, L0, MAL, OAA, P, PEP, SUC, Vmax, n) = Vmax * n * (PEP * HCO3 - OAA * P / Keq) / (KdrPEP * KmrHCO3) / (1 + KmrPEP / KdrPEP * HCO3 / KmrHCO3 + KmrOAA / KdrOAA * P / KmrP + OAA / KdrOAA + P / KmrP * OAA / KdrOAA + HCO3 / KmrHCO3 * PEP / KdrPEP + PEP / KdrPEP) / (1 + L0 * ((1 + ACCOA / KeftACCOA + FDP / KeftFDP + FDP / KeftFDP * ACCOA / KeftFDPACCOA) * (1 + KmtPEP / KdtPEP * HCO3 / KmtHCO3 + KmtOAA / KdtOAA * P / KmtP + OAA / KdtOAA + P / KmtP * OAA / KdtOAA + HCO3 / KmtHCO3 * PEP / KdtPEP + PEP / KdtPEP) * (1 + ASP / KeftASP + CYS / KeftCYS + CIT / KeftCIT + FUM / KeftFUM + MAL / KeftMAL + SUC / KeftSUC) / ((1 + ACCOA / KefrACCOA + FDP / KefrFDP + FDP / KefrFDP * ACCOA / KefrFDPACCOA) * (1 + KmrPEP / KdrPEP * HCO3 / KmrHCO3 + KmrOAA / KdrOAA * P / KmrP + OAA / KdrOAA + P / KmrP * OAA / KdrOAA + HCO3 / KmrHCO3 * PEP / KdrPEP + PEP / KdrPEP) * (1 + ASP / KefrASP + CYS / KefrCYS + CIT / KefrCIT + FUM / KefrFUM + MAL / KefrMAL + SUC / KefrSUC)))^n)
- Function_for_PCK(ADP, HCO3, Keq, KmADP, KmATP, KmHCO3, KmOAA, KmPEP, MgADP, MgATP, OAA, PEP, Vmax) = Vmax * (MgATP * OAA - HCO3 * MgADP * PEP / Keq) / (KmATP * KmOAA) / (1 + HCO3 / KmHCO3 + HCO3 / KmHCO3 * ADP / KmADP + MgADP / KmADP + MgATP / KmATP + OAA / KmOAA + MgATP / KmATP * OAA / KmOAA + HCO3 / KmHCO3 * PEP / KmPEP + PEP / KmPEP + HCO3 / KmHCO3 * MgADP / KmADP * PEP / KmPEP + MgADP / KmADP * PEP / KmPEP)
- Function_for_PDH(ACCOA, COA, HCO3, Keq, KmACCOA, KmCOA, KmHCO3, KmNAD, KmNADH, KmPYR, NAD, NADH, PYR, Vmax) = Vmax * (COA * NAD * PYR - ACCOA * NADH * HCO3 / Keq) / (KmCOA * KmNAD * KmPYR) / (ACCOA / KmACCOA + NADH / KmNADH + ACCOA / KmACCOA * NADH / KmNADH + COA / KmCOA * NADH / KmNADH + ACCOA / KmACCOA * COA / KmCOA * NADH / KmNADH + NAD / KmNAD * NADH / KmNADH + COA / KmCOA * NAD / KmNAD * NADH / KmNADH + ACCOA / KmACCOA * PYR / KmPYR + ACCOA / KmACCOA * COA / KmCOA * PYR / KmPYR + COA / KmCOA * (1 + NAD / KmNAD) * PYR / KmPYR + NAD / KmNAD * (1 + COA / KmCOA + PYR / KmPYR)) / (1 + HCO3 / KmHCO3)
- Function_for_GLT(ACCOA, AKG, ATP, CIT, COA, KdACCOA0, KdcsCIT, KdcsCOA, KdcsOAA, Keq, Ki1AKG, Ki1NADH, Ki2AKG, Ki2NADH, KiATP, KmACCOA0, KmOAA0, KmcsCIT, KmcsCOA, NADH, OAA, Vmax) = Vmax * (ACCOA * OAA - CIT * COA / Keq) / (KdACCOA0 * KmOAA0) / (ACCOA / KdACCOA0 * (1 + AKG / Ki1AKG + NADH / Ki1NADH) + ACCOA / KdACCOA0 * OAA / KmOAA0 * (1 + AKG / Ki2AKG + NADH / Ki2NADH) + (1 + ATP / KiATP) * (1 + KmACCOA0 / KdACCOA0 * OAA / KmOAA0) + KmcsCOA / KdcsCOA * CIT / KmcsCIT + KmcsCOA / KdcsCOA * ACCOA / KdACCOA0 * CIT / KmcsCIT + COA / KdcsCOA + CIT / KmcsCIT * OAA / KmOAA0 + ACCOA / KdACCOA0 * CIT / KdcsCIT * OAA / KmOAA0 + KmACCOA0 / KdACCOA0 * COA / KdcsCOA * OAA / KmOAA0 + CIT / KmcsCIT * COA / KdcsCOA * OAA / KdcsOAA)
- Function_for_RPE(Keq, KmRU5P, KmX5P, RU5P, Vmax, X5P) = Vmax * (RU5P - X5P / Keq) / KmRU5P / (1 + RU5P / KmRU5P + X5P / KmX5P)
- Function_for_MAD(ACCOA, ASP, ATP, COA, KefrACCOA, KefrASP, KefrATP, KefrCOA, KeftACCOA, KeftASP, KeftATP, KeftCOA, KirNAD, KitNAD, KmrMAL, KmrMg, KmrMn, KmrNAD, KmtMAL, KmtMg, KmtMn, KmtNAD, L0, MAL, MG, MN, NAD, Vmax, n) = Vmax * n * MAL * NAD / (KmrMAL * KirNAD) / (1 + KmrNAD / KirNAD * MAL / KmrMAL + NAD / KirNAD + MAL / KmrMAL * NAD / KirNAD) * (MG / KmrMg + MN / KmrMn) / (1 + MG / KmrMg + MN / KmrMn) / (1 + L0 * ((1 + ASP / KeftASP) * (1 + MG / KmtMg + MN / KmtMn) * (1 + ATP / KeftATP) * (1 + ACCOA / KeftACCOA + COA / KeftCOA) * (1 + KmtNAD / KitNAD * MAL / KmtMAL + NAD / KitNAD + MAL / KmtMAL * NAD / KitNAD) / ((1 + ASP / KefrASP) * (1 + MG / KmrMg + MN / KmrMn) * (1 + ATP / KefrATP) * (1 + ACCOA / KefrACCOA + COA / KefrCOA) * (1 + KmrNAD / KirNAD * MAL / KmrMAL + NAD / KirNAD + MAL / KmrMAL * NAD / KirNAD)))^n)
- Function_for_ACN_1(ACO, CIT, ICIT, Keq, KmACO, KmCIT, KmICIT, Vmax) = Vmax * (CIT - ACO / Keq) / KmCIT / (1 + CIT / KmCIT + ACO / KmACO + ICIT / KmICIT)
- Function_for_ACN_2(ACO, CIT, ICIT, Keq, KmACO, KmCIT, KmICIT, Vmax) = Vmax * (ACO - ICIT / Keq) / KmACO / (1 + ACO / KmACO + ICIT / KmICIT + CIT / KmCIT)
- Function_for_PPS(ADP, AKG, AMP, ATP, KdADPMg, KdAMP, KdATPMg, KdATPMgPPS, KdMg, KdP, KdPEP, KdPYR, KefADP, KefAKG, KefATP, KefOAA, Keq, KmAMP, KmATPMg, KmP, KmPEP, KmPYR, MG, MgADP, MgATP, OAA, P, PEP, PYR, Vmax, W, alpha) = Vmax * (MgATP * PYR - AMP * PEP * P * MG / Keq) / (KmATPMg * KmPYR) / (MgATP / KmATPMg + alpha * P / KdP * MgATP / KmATPMg + alpha * AMP / KdAMP * MgATP / KmATPMg + alpha * P / KdP * AMP / KdAMP * MgATP / KmATPMg + alpha * MG / KdMg * P / KmP * AMP / KdAMP * MgATP / KdATPMgPPS / (W * (1 + MG / KdMg)) + MgATP / KmATPMg * AKG / KefAKG + (1 + MG / KdMg) * AKG / KefAKG * PEP / KmPEP / W + MgATP / KmATPMg * OAA / KefOAA + (1 + MG / KdMg) * OAA / KefOAA * PEP / KmPEP / W + MG / KdMg * P / KmP * AMP / KdAMP / W + alpha * P / KdP * AMP / KdAMP * PEP / KmPEP / W + alpha * MG / KdMg * P / KmP * AMP / KdAMP * PEP / KmPEP / W + alpha * (1 + MG / KdMg) * (KmAMP / KdAMP * P / KmP * PEP / KmPEP + AMP / KdAMP * PEP / KmPEP) / W + (1 + MG / KdMg) * PYR / KmPYR + MgATP / KmATPMg * PYR / KmPYR + KdADPMg / KdMg * P / KmP * MgADP / KefADP * AMP / KdAMP / (W * (1 + MG / KdMg)) + (ADP - MgADP) / KefADP * PYR / KmPYR + KdATPMg / KdMg * P / KmP * AMP / KdAMP * MgATP / KefATP / (W * (1 + MG / KdMg)) + (ATP - MgATP) / KefATP * PYR / KmPYR + (1 + MG / KdMg) * PEP / KmPEP / W + alpha * (1 + MG / KdMg) * PEP / KdPEP * PYR / KmPYR + (1 + MG / KdMg) * PYR / KdPYR * PEP / KmPEP / W)
- Function_for_ICD(AKG, ICIT, Keq, KmAKG, KmICIT, KmNADP, KmNADPH, NADP, NADPH, icd, kcat) = icd * kcat * (ICIT * NADP - AKG * NADPH / Keq) / (KmICIT * KmNADP) / ((1 + ICIT / KmICIT) * (1 + NADP / KmNADP) + (1 + AKG / KmAKG) * (1 + NADPH / KmNADPH) - 1)
- Function_for_ACEB(ACCOA, COA, GLX, Keq, KmACCOA, KmCOA, KmGLX, KmMAL, MAL, Vmax) = Vmax * (ACCOA * GLX - COA * MAL / Keq) / (KmACCOA * KmGLX) / ((1 + ACCOA / KmACCOA) * (1 + GLX / KmGLX) + (1 + COA / KmCOA) * (1 + MAL / KmMAL) - 1)
- Function_for_ACEA(GLX, ICIT, KdICITsuc, KdPEP, KdPEPglx, KdPEPicit, KdPGA3, KdSUC, Keq, KmGLX, KmICIT, KmSUC, PEP, PGA3, SUC, Vmax) = Vmax * (ICIT - GLX * SUC / Keq) / KmICIT / (1 + ICIT / KmICIT * (1 + PEP / KdPEPicit) + SUC / KdSUC * (1 + ICIT / KdICITsuc) + KmSUC / KdSUC * GLX / KmGLX * (1 + PEP / KdPEPglx) + GLX / KmGLX * SUC / KdSUC + PEP / KdPEP + PGA3 / KdPGA3)
- Function_for_LPD(AKG, COA, KdAKG, KmAKG, KmCOA, KmNAD, NAD, Vmax, alpha) = Vmax * COA * AKG * NAD * (1 - AKG / KdAKG) / (KmCOA * KmAKG * KmNAD) / (COA / KmCOA * AKG / KmAKG + COA / KmCOA * NAD / KmNAD + AKG / KmAKG * NAD / KmNAD + COA / KmCOA * AKG / KmAKG * NAD / KmNAD - AKG / KdAKG * (COA / KmCOA * AKG / KmAKG + AKG / KmAKG * NAD / KmNAD + alpha * COA / KmCOA * AKG / KmAKG * NAD / KmNAD))
- Function_for_PNT(Keq, NAD, NADH, NADP, NADPH, k) = k * (NAD * NADPH - NADH * NADP / Keq)
- Function_for_SDH(FUM, KefFUM, KefSUC, Keq, KmFUM, KmQ, KmQH2, KmSUC, Q, QH2, SUC, Vmax) = Vmax * (SUC * Q - FUM * QH2 / Keq) / (KefSUC * KmQ) / (1 + FUM / KefFUM + KmSUC / KefSUC * Q / KmQ + KmFUM / KefFUM * QH2 / KmQH2 + FUM / KefFUM * QH2 / KmQH2 + SUC / KefSUC + SUC / KefSUC * Q / KmQ)
- Function_for_NDH2(Vmax, NADH, Q, NAD, QH2, Keq) = Vmax * (NADH * Q - NAD * QH2 / Keq)
- Function_for_XCH_RMM(Vmax, S, P, Km) = Vmax * (S / Km - P / Km) / (1 + S / Km + P / Km)
- Function_for_PTA(ACCOA, ACP, COA, Keq, KiACCOA, KiACP, KiCOA, KiP, KmACP, KmP, P, Vmax) = Vmax * (ACCOA * P - ACP * COA / Keq) / (KiACCOA * KmP) / (1 + ACCOA / KiACCOA + P / KiP + ACP / KiACP + COA / KiCOA + ACCOA * P / (KiACCOA * KmP) + ACP * COA / (KmACP * KiCOA))
- Function_for_CYTBO(Vmax, Hin, Hout, Keq, O2, QH2, Q) = Vmax / (1 + (ln(Hout / Hin) / ln(10))^2) * (QH2^2 * O2 - Q^2 / Keq)
- Function_for_ACS(ACEx, ATP, COA, KmACE, KmATP, KmCOA, Vmax, cell) = cell * Vmax * ACEx * ATP * COA / (KmACE * KmATP * KmCOA) / ((1 + ACEx / KmACE) * (1 + ATP / KmATP) * (1 + COA / KmCOA))
- Function_for_MQO(Keq, KmMAL, KmOAA, KmQ, KmQH2, MAL, OAA, Q, QH2, Vmax) = Vmax * (MAL * Q - OAA * QH2 / Keq) / (KmMAL * KmQ) / ((1 + MAL / KmMAL) * (1 + Q / KmQ) + (1 + OAA / KmOAA) * (1 + QH2 / KmQH2) - 1)
- Function_for_ACEK_1(ADP, ATP, Keq, icd, icdP, k) = k * (ATP * icd - ADP * icdP / Keq)
- Function_for_EDA(GAP, KDPG, Keq, KmGAP, KmKDPG, KmPYR, PYR, Vmax) = Vmax * (KDPG - GAP * PYR / Keq) / KmKDPG / (1 + KDPG / KmKDPG + (1 + GAP / KmGAP) * (1 + PYR / KmPYR) - 1)
- Function_for_GLC_FEED(FEED, cell, extracellular) = cell * FEED / extracellular
- Function_for_ACK(ACEx, ACP, ADP, ATP, Keq, KmACE, KmACP, KmADP, KmATP, Vmax, cell) = cell * Vmax * (ACP * ADP - ACEx * ATP / Keq) / (KmACP * KmADP) / ((1 + ACP / KmACP + ACEx / KmACE) * (1 + ADP / KmADP + ATP / KmATP))
- Function_for_SQR(FADH2, Q, FAD, QH2, Keq, Vmax) = Vmax * (FADH2 * Q - FAD * QH2 / Keq)
- Function_for_ADK(ADP, AMP, ATP, Keq, k) = k * (AMP * ATP - ADP^2 / Keq)
- Function_for_FUMA(FUM, Keq, KmFUM, KmMAL, MAL, Vmax) = Vmax * (FUM - MAL / Keq) / KmFUM / (1 + FUM / KmFUM + MAL / KmMAL)
- Function_for_ATP_MAINTENANCE(Vmax, ADP, P, ATP, Keq) = Vmax * (ATP - ADP * P / Keq)
- Function_for_PTS_0(KmPEP, KmPYR, PEP, PYR, ei, eiP, kF, kR) = kF * ei * PEP^2 / (KmPEP^2 + PEP^2) - kR * eiP * PYR^2 / (KmPYR^2 + PYR^2)
- Function_for_ATP_SYN(Vmax, Hin, Hout, ADP, P, ATP, Keq) = Vmax * (ln(Hout / Hin) / ln(10))^4 / (1 + (ln(Hout / Hin) / ln(10))^4) * (ADP * P - ATP / Keq)
- Function_for_ACEK_2(Keq, P, icd, icdP, k) = k * (icdP - icd * P / Keq)
- Function_for_NDH1(Vmax, Hin, Hout, NADH, Q, NAD, QH2, Keq) = Vmax / (1 + (ln(Hout / Hin) / ln(10))^2) * (NADH * Q - NAD * QH2 / Keq)
- Function_for_SK(ADP, ATP, COA, Keq, KmADP, KmATP, KmCOA, KmP, KmSUC, KmSUCCOA, P, SUC, SUCCOA, Vmax) = Vmax * (ADP * SUCCOA * P - ATP * COA * SUC / Keq) / (KmADP * KmSUCCOA * KmP) / ((1 + ADP / KmADP) * (1 + SUCCOA / KmSUCCOA) * (1 + P / KmP) + (1 + ATP / KmATP) * (1 + COA / KmCOA) * (1 + SUC / KmSUC) - 1)
- Function_for_CYA(ATP, CAMP, Keq, P, k, eiiaP, KaeiiaP) = k * (ATP - CAMP * P^2 / Keq) * eiiaP / (eiiaP + KaeiiaP)
- Function_for_MDH(Keq, KiNAD, KiNADH, KiOAA, KmMAL, KmNAD, KmNADH, KmOAA, MAL, NAD, NADH, OAA, Vmax) = Vmax * (NADH * OAA - MAL * NAD / Keq) / (KiNADH * KmOAA) / (1 + KmNAD / KiNAD * MAL / KmMAL + NAD / KiNAD + MAL / KmMAL * NAD / KiNAD + NADH / KiNADH + KmNAD / KiNAD * MAL / KmMAL * NADH / KiNADH + KmNADH / KiNADH * OAA / KmOAA + KmNADH / KiNADH * NAD / KiNAD * OAA / KmOAA + MAL * NAD * OAA / (KiNAD * KiOAA * KmMAL) + NADH / KiNADH * OAA / KmOAA + Keq * KiNADH * KmOAA / (KiNAD * KmMAL) * KmNAD / KiNAD * MAL / KmMAL * NADH / KmNADH * OAA / KiOAA)
- Function_for_GROWTH(Vmax, G6P, E4P, PGA3, OAA, AKG, PYR, R5P, PEP, GAP, F6P, NADPH, ACCOA, NAD, ATP, KmG6P, KmE4P, KmPGA3, KmOAA, KmAKG, KmPYR, KmR5P, KmPEP, KmGAP, KmF6P, KmNADPH, KmACCOA, KmNAD, KmATP) = Vmax * G6P * E4P * PGA3 * OAA * AKG * PYR * R5P * PEP * GAP * F6P * NADPH * ACCOA * NAD * ATP / (KmG6P * KmE4P * KmPGA3 * KmOAA * KmAKG * KmPYR * KmR5P * KmPEP * KmGAP * KmF6P * KmNADPH * KmACCOA * KmNAD * KmATP) / ((1 + G6P / KmG6P) * (1 + E4P / KmE4P) * (1 + PGA3 / KmPGA3) * (1 + OAA / KmOAA) * (1 + AKG / KmAKG) * (1 + PYR / KmPYR) * (1 + R5P / KmR5P) * (1 + PEP / KmPEP) * (1 + GAP / KmGAP) * (1 + F6P / KmF6P) * (1 + NADPH / KmNADPH) * (1 + ACCOA / KmACCOA) * (1 + NAD / KmNAD) * (1 + ATP / KmATP))
- Function_for_DOS(AMP, CAMP, Keq, k) = k * (CAMP - AMP / Keq)
- Function_for_EDD(KDPG, Keq, KmKDPG, KmPGN, PGN, Vmax) = Vmax * (PGN - KDPG / Keq) / KmPGN / (1 + PGN / KmPGN + KDPG / KmKDPG)
- Function_for_PTS_4(G6P, GLCx, KmG6P, KmGLC, cell, eiicb, eiicbP, kF, kR) = cell * (kF * eiicbP * GLCx / (KmGLC + GLCx) - kR * eiicb * G6P / (KmG6P + G6P))
- Function_for_PIT(Vmax, Hout, Hin, Pp, KmPp, Kr, P, KmP) = Vmax * ((ln(Hout / Hin) / ln(10))^2 / (1 + (ln(Hout / Hin) / ln(10))^2) * Pp / (KmPp + Pp) - Kr / (1 + (ln(Hout / Hin) / ln(10))^2) * P / (KmP + P))
- Function_for_GL6P_HYDROLYSIS(KGl6Phydrol, GL6P, PGN, KeqGl6Phydrol) = KGl6Phydrol * (GL6P - PGN / KeqGl6Phydrol)
- Function_for__1_4_AccC(Vmax, A, Kma, P, Kip, B, Kmb) = Vmax * A / (Kma * (1 + P / Kip) + A) * B / (Kmb + B)
- Function_for__1_3_GlyK(Vmax, A, B, Kia, Kmb, Km) = Vmax * A * B / (Kia * Kmb + Kmb * A + Km * B + A * B)
- Function_for__1_6_AspAT(A, B, P, Q, Keq, Kma, Kmp, Kmb, Kmq, Vmax) = Vmax * (A * B - P * Q / Keq) / (Kmb * A + Kma * B + Kma * Kmb * P / Kmp + Kma * Kmb * Q / Kmq + A * B + A * P * Kmb / Kmp + B * Q * Kma / Kmq + Kma * Kmb * P * Q / (Kmp * Kmq))
- Function_for__1_1_G3pD(Vmax, A, B, P, Q, Keq, Kma, Kmb, Kmp, Kmq) = Vmax * (A * B - P * Q / Keq) / (Kma * Kmb) / ((1 + A / Kma) * (1 + B / Kmb) + (1 + P / Kmp) * (1 + Q / Kmq) - 1)

Parameters
FEED = 0; KdADPMg = 1.27771; KdATPMg = 0.0847634; KdFDPMg = 5.81; KmICIT_ACN = 9.31352; KmCIT_ACN = 0.0628882; KmACO_ACN = 0.02001; KeqNDH = 27.6193

This is Oliveira2020 - Malonyl-CoA pathway for 3-hydroxypropionate production from glucose (BioModels MODEL2010030006).



Malonyl-CoA pathway for 3-hydroxypropionate production from glucose. (part 2 of 2)